Reaction: NADH (MNXM10) + 2 H(+) (MNXM1) + docosanoate (MNXM7102) = docosanal (MNXM17381) + NAD(+) (MNXM8) + H2O (WATER)
Mass and charge balanced.
Compounds:
- NADH (MNXM10; chebi:57945), C21H27N7O14P2, charge -2, SMILES NC(=O)C1=CN([C@@H]2O[C@H](COP(=O)([O-])OP(=O)([O-])OC[C@H]3O[C@@H](N4C=NC5=C4N=CN=C5N)[C@H](O)[C@@H]3O)[C@@H](O)[C@H]2O)C=CC1
- H(+) (MNXM1; mnx:PROTON), H, charge 1, SMILES [H+]
- docosanoate (MNXM7102; chebi:23858), C22H43O2, charge -1, SMILES CCCCCCCCCCCCCCCCCCCCCC(=O)[O-]
- docosanal (MNXM17381; metacycM:CPD-7879), C22H44O, charge 0, SMILES CCCCCCCCCCCCCCCCCCCCCC=O
- NAD(+) (MNXM8; chebi:57540), C21H26N7O14P2, charge -1, SMILES NC(=O)C1=CC=C[N+]([C@@H]2O[C@H](COP(=O)([O-])OP(=O)([O-])OC[C@H]3O[C@@H](N4C=NC5=C4N=CN=C5N)[C@H](O)[C@@H]3O)[C@@H](O)[C@H]2O)=C1
- H2O (WATER; mnx:WATER), H2O, charge 0, SMILES [H]O[H]

The same reaction in each source database:
- SABIO-RK: NAD+ + H2O + Docosanal = NADH + H+ + Behenic acid
- ModelSEED: H2O + NAD + docosanal = NADH + 2 H+ + Docosanoate

Names: aldehyde dehydrogenase [NAD(P)+]; ALDEHYDE-DEHYDROGENASE-NADORNOP+-RXN.c.metaexp.CPD-7879_DOCOSANOATE_NAD_NADH; ALDH; aldehyde:NAD(P)+ oxidoreductase; long-chain-aldehyde dehydrogenase; aldehyde dehydrogenase [NAD(P)(+)]
EC numbers: 1.2.1.48 (long-chain-aldehyde dehydrogenase); 1.2.1.5 (aldehyde dehydrogenase [NAD(P)(+)])
Source identifiers: SABIO-RK 6787, ModelSEED rxn36540
MetaNetX MNXR132949
